EC 4.1.99.11: benzylsuccinate synthase (BRENDA) (part 1 of 2)
Reaction: benzylsuccinate = Toluene + fumarate
Class: Lyases > Carbon-carbon lyases > Other carbon-carbon lyases
Synonyms: BSS, (R)-benzylsuccinate synthase, benzylsuccinate synthase, toluene-activating enzyme, benzylsuccinate synthase A, BSSA
MetaCyc pathways: m-xylene degradation (anaerobic); toluene degradation to benzoyl-CoA (anaerobic)
BRENDA pathways: toluene degradation
KEGG pathways: Microbial metabolism in diverse environments

Protein in Thauera aromatica: studied in [Leutwein 1999, Leuthner 1998, Verfürth 2004, Qiao 2005, Winderl 2007, Li 2009, Vogt 2008]; enzyme encoded as part of the tutE tutFDGH gene cluster [Bhandare 2006]; grown with toluene as carbon source [Li 2006]; bssA (O87943) (gene bssA) [Kuemmel 2013]; bssA (O87943), bssB (O87944), bssC (O87942) (alpha-, beta-, and gamma-subunit) [Szaleniec 2016, Funk 2015, Heider 2016, Funk 2014]
Reaction and mechanism in Thauera aromatica: benzylsuccinate = toluene + fumarate (mechanism) [Li 2006]; benzylsuccinate = toluene + fumarate (reaction mechanism of enzymatic radical C-C coupling by benzylsuccinate synthase, molecular dynamics (MD) simulations and quantum mechanics (QM) modeling, detailed overview. The enzyme is a glycyl radical enzyme that catalyzes the enantiospecific fumarate addition to toluene initiating its anaerobic metabolism in the denitrifying bacterium Thauera aromatica, and this reaction represents the general mechanism of toluene degradation in all known anaerobic degraders. The enantiospecificity of the enzyme seems to be enforced by a thermodynamic preference for binding of fumarate in the pro-(R)-orientation and reverse preference of benzyl radical attack on fumarate in pro-(S)-pathway which results with prohibitively high energy barrier of the radical quenching) [Szaleniec 2016]; benzylsuccinate = toluene + fumarate (benzylsuccinate synthase (BSS) catalyzes the formation of a C-C bond between toluene and fumarate by a radical mechanism. BSS binds substrates in a buried active site and uses conformational changes to gate access. The C-C bond-forming reaction performed by BSS requires an oxygen-sensitive radical cofactor. BSS contains a backbone glycyl radical in its activated form. The two substrates adopt orientations that appear ideal for radical-mediated C-C bond formation, the methyl group of toluene is positioned between fumarate and a cysteine that forms a thiyl radical during catalysis, which is in turn adjacent to the glycine that serves as a radical storage residue. Toluene is held in place by fumarate on one face and tight packing by hydrophobic residues on the other face and sides. These hydrophobic residues appear to become ordered, thus encapsulating toluene, only in the presence of BSSbeta, a small protein subunit that forms a tight complex with BSSalpha, the catalytic subunit. Substrates can enter the active site through a channel, which can be blocked by subunit beta, BSSbeta plays a role in gating active site accessibility) [Funk 2015]; benzylsuccinate = toluene + fumarate (DFT model of the reaction mechanism of BSS, mechanistic modeling) [Heider 2016]; benzylsuccinate = toluene + fumarate (benzylsuccinate synthase (BSS) catalyzes the formation of a C-C bond between toluene and fumarate by a radical mechanism, overview. An enzyme-bound glycyl radical cofactor transiently forms a catalytically essential enzyme-bound thiyl (Cys) radical) [Funk 2014]
Natural substrates and products in Thauera aromatica: toluene + fumarate -> benzylsuccinate (highly stereospecific, enantiomer purity for (R-)-(+)-benzylsuccinate 99%) [Leutwein 1999]; toluene + fumarate -> benzylsuccinate [Leuthner 1998, Li 2009, Vogt 2008, Szaleniec 2016, Funk 2015, Heider 2016, Funk 2014]; toluene + fumarate -> benzylsuccinate (first step in the anaerobic degradation pathway of toluene) [Bhandare 2006, Winderl 2007]; toluene + fumarate => benzylsuccinate (first step in the anaerobic degradation pathway of toluene) [Li 2006]; benzylsuccinate -> toluene + fumarate [Kuemmel 2013]
Substrates and products in Thauera aromatica: m-cresol + fumarate -> (3-hydroxybenzyl)succinic acid [Verfürth 2004]; m-xylene + fumarate -> (3-methylbenzyl)succinic acid [Verfürth 2004]; o-cresol + fumarate -> (2-hydroxybenzyl)succinic acid [Verfürth 2004]; o-xylene + fumarate -> (2-methylbenzyl)succinic acid [Verfürth 2004]; p-cresol + fumarate -> (4-hydroxybenzyl)succinic acid [Verfürth 2004]; p-xylene + fumarate -> (4-methylbenzyl)succinic acid [Verfürth 2004]; toluene + fumarate -> benzylsuccinate [Verfürth 2004]; [d3-methyl]toluene + fumarate -> ? (deuterium is transferred from toluene to the C-3 pro-(S) position of benzylsuccinate, implying that the addition of toluene to the double bond of fumarate is syn) [Qiao 2005]; [d3-methyl]toluene + maleate -> ? (addition of toluene occurs in anti fashion. Formation of the C-3 radical of the benzylsuccinate as an intermediate, in which rotation about the C-2-C-3 bond can occur to relieve the sterically unfavorable cis conformation) [Qiao 2005]; docking of the substrates into the relaxed active site and structure of the enzyme-product complex, overview. The active site cavity contains two hydrophobic regions, which are involved in interacting with the benzene ring and the protonated carboxyl group, respectively. On the other hand, a hydrophilic portion of the active site cavity binds the deprotonated carboxylic group by a strong electrostatic interaction towards Arg508 and a range of hydrogen bonds. Kinetic isotope effect of 4.0 for [2H] substituents at the methyl group of toluene [Szaleniec 2016]; toluene + fumarate <=> benzylsuccinate (the enzyme generates enantiospecifically (R)-benzylsuccinate from fumarate and toluene) [Szaleniec 2016]; substrate-bound structures of benzylsuccinate synthase, fumarate is secured at the bottom of a long active site cavity with toluene bound directly above it. The two substrates adopt orientations that appear ideal for radical-mediated C-C bond formation, the methyl group of toluene is positioned between fumarate and a cysteine that forms a thiyl radical during catalysis, which is in turn adjacent to the glycine that serves as a radical storage residue. Toluene is held in place by fumarate on one face and tight packing by hydrophobic residues on the other face and sides. These hydrophobic residues appear to become ordered, thus encapsulating toluene, only in the presence of BSSbeta, a small protein subunit that forms a tight complex with BSSalpha, the catalytic subunit. Toluene is activated in anaerobic hydrocarbon degradation, overview. Fumarate binding stabilizes a partially closed conformation in the dimeric BSSalphagamma [Funk 2015]
Substrates and products in Thauera aromatica: toluene + fumarate -> benzylsuccinate (benzylsuccinate synthase (BSS) catalyzes the formation of a C-C bond between toluene and fumarate by a radical mechanism. BSS binds substrates in a buried active site and uses conformational changes to gate access. Both substrates can bind to the BSSalphabetagamma complex) [Funk 2015]
Cofactors in Thauera aromatica: flavin (indicated by fluorescence spectroscopy, chemical nature unknown) [Leuthner 1998]; iron-sulfur centre [Li 2009]; [4Fe-4S] cluster (one low potential [4Fe4S]-cluster is located in each of the two small subunits) [Szaleniec 2016]; glycyl radical (the C-C bond-forming reaction performed by BSS and its relatives requires an oxygen-sensitive radical cofactor, mechanism, overview) [Funk 2015]; glycyl radical (an enzyme-bound glycyl radical cofactor transiently forms a catalytically essential enzyme-bound thiyl (Cys) radical) [Funk 2014]; the BSS small subunits resemble high potential iron-sulfur proteins [Funk 2014]; [4Fe-4S] cluster (a [4Fe4S]-cluster is located in the small subunit beta, while there is no bound [4Fe-4S] cluster observable in the electron density of subunit BSSgamma) [Funk 2014]
Metals and ions in Thauera aromatica: Fe2+ (one low potential [4Fe4S]-cluster is located in each of the two small subunits) [Szaleniec 2016]; Fe2+ (one [4Fe4S]-cluster is located in the small subunit beta) [Funk 2014]
Activators (+) in Thauera aromatica: tutE gene product (benzylsuccinate synthase activating enzyme) required for activity, changes in the tutE encoded protein (C72A and C79A) are able to prevent the action of benzylsuccinate synthase [Bhandare 2006]; tutH gene product required for activity, changes in the tutH encoded protein (G52A/K53R/S54A) are able to prevent the action of benzylsuccinate synthase, tutH gene product possibly involved in assembly of the enzyme subunits [Bhandare 2006]; enzyme BSS needs to be posttranslationally activated to the active, radical-containing state by a separate activating enzyme, which is encoded in a common operon with the genes for the BSS subunits and belongs to the family of S-adenosyl-methionine-dependent radical enzymes [Szaleniec 2016]
kcat in Thauera aromatica: 0.11 s-1 for Toluene (cell extract, 4°C) [Li 2006]; 0.35 s-1 for Toluene (cell extract, 30°C) [Li 2006]
Specific activity in Thauera aromatica: 0.0002 µmol/min/mg [Leuthner 1998]; 0.0024 µmol/min/mg (cell extract, 4°C) [Li 2006]; 0.0074 µmol/min/mg (cell extract, 30°C) [Li 2006]; 0.0195 µmol/min/mg (cell extract, pH 7.5, 30°C) [Kuemmel 2013]
Function in Thauera aromatica: structure homology modeling [Szaleniec 2016]; physiological function (the enzyme is a glycyl radical enzyme that catalyzes the enantiospecific fumarate addition to toluene initiating its anaerobic metabolism in the denitrifying bacterium Thauera aromatica) [Szaleniec 2016]; evolution (enzyme BSS is a member of the glycyl radical enzyme (GRE) family) [Funk 2015, Funk 2014]; the C-C bond-forming reaction performed by BSS and its relatives requires an oxygen-sensitive radical cofactor. BSS is a member of the glycyl radical enzyme (GRE) family and contains a backbone glycyl radical in its activated form [Funk 2015]; evolution (enzyme BSS is a member of the glycyl radical enzyme (GRE) family. Structure and function of benzylsuccinate synthase and related fumarate-adding glycyl radical enzymes, phylogenetic analysis, overview) [Heider 2016]; enzyme structure and structure-based mechanistic models, overview. The QM cluster model contains whole or fragmented side chains of nine active site amino acids surrounding the bound substrates, Glu189, Tyr197, Ser199, Ile384, Leu391, Leu492, Cys493, Arg508, and Val709 [Heider 2016]; subunit BSSalpha adopts a conserved Gly radical enzyme fold. The beta subunit BSSbeta adopts a fold similar to that of a high potential iron-sulfur protein HiPIP. Subunit gamma, BSSgamma, is only 19% identical to BSSbeta, but they share the basic HiPIP fold along with the extended beta-sheet and hairpin loop. Analysis of BSSalpha-BSSgamma subunit interactions and of BSSalpha-BSSbeta subunit interactions, global structural changes in the BSSalpha-BSSgamma complex, influence of BSSbeta on the structure and flexibility of BSSalpha, overview [Funk 2014]; physiological function (benzylsuccinate synthase (BSS) catalyzes the first step in anaerobic toluene degradation, the generation of (R)-benzylsuccinate from toluene and fumarate. This unusual reaction is thought to proceed through radical mediated C-C bond formation, with the radical source being an enzyme-bound glycyl radical cofactor that transiently forms a catalytically essential enzyme-bound thiyl (Cys) radical) [Funk 2014]
Source tissue in Thauera aromatica: culture condition:toluene-grown cell [Qiao 2005]
Post-translational modification in Thauera aromatica: enzyme BSS needs to be posttranslationally activated to the active, radical-containing state by a separate activating enzyme, which is encoded in a common operon with the genes for the BSS subunits and belongs to the family of S-adenosyl-methionine-dependent radical enzymes [Szaleniec 2016]
Variants in Thauera aromatica: C29S (tutG gene, strong loss of activity, engineered strain unable to grow with toluene as carbon source) [Bhandare 2006]; C9Y/A10S (tutF gene, strong loss of activity, engineered strain unable to grow with toluene as carbon source) [Bhandare 2006]
Subunits in Thauera aromatica: tetramer (alpha, alpha', beta, gamma, 1 * 94000 + 1 * 90000 + 1 * 12000 + 1 * 10000, SDS-PAGE) [Leuthner 1998]; hexamer (alpha2 beta2 gamma2, three subunits encoded by the genes tutF, tutD, and tutG) [Bhandare 2006]; 98000, SDS-PAGE of the alpha subunit [Li 2006]; heterotrimer (alpha, beta and gamma subunit) [Li 2009]; hexamer (the structural model for benzylsuccinate synthase proposes an alpha2beta2gamma2-complex) [Li 2009]; heterotrimer (1 * 100000 + 1 * 8500 + 1 * 6500, the enzyme consists of three subunits encoded by three different genes and of very different sizes: the large subunit of circa 100 kDa contains the glycyl radical in the active site and presumably carries out the catalysis, whereas the two small subunits of 8.5 and 6.5 kDa each contain a low-potential [4Fe4S]-cluster) [Szaleniec 2016, Funk 2015]; the enzyme has a trimeric structure of alpha-, beta- and gamma subunits. Structure comparisons of BSS enzymes and BSS-like fumarate-adding enzymes (FAEs) [Heider 2016]; heterotrimer (1 * 100000 + 1 * 8500 + 1 * 6500, the enzyme consists of three subunits encoded by three different genes and of very different sizes: the large subunit of circa 100 kDa contains the glycyl radical in the active site and carries out the catalysis) [Funk 2014]; analysis of BSSalpha-BSSgamma subunit interactions and of BSSalpha-BSSbeta subunit interactions, detailed overview [Funk 2014]
Molecular weight in Thauera aromatica: 10000 Da (alpha, alpha, beta, gamma, 1 * 94000 + 1 * 90000 + 1 * 12000 + 1 * 10000, SDS-PAGE) [Leuthner 1998]; 12000 Da (alpha, alpha, beta, gamma, 1 * 94000 + 1 * 90000 + 1 * 12000 + 1 * 10000, SDS-PAGE) [Leuthner 1998]; 90000 Da (alpha, alpha, beta, gamma, 1 * 94000 + 1 * 90000 + 1 * 12000 + 1 * 10000, SDS-PAGE) [Leuthner 1998]; 94000 Da (alpha, alpha, beta, gamma, 1 * 94000 + 1 * 90000 + 1 * 12000 + 1 * 10000, SDS-PAGE) [Leuthner 1998]; 220000 Da (gel filtration) [Leuthner 1998]; 98000 Da (98000, SDS-PAGE of the alpha subunit) [Li 2006]; 7000 Da (gamma subunit, determined by SDS-PAGE) [Li 2009]; 14000 Da (beta subunit, determined by SDS-PAGE) [Li 2009]; 100000 Da (alpha subunit, determined by SDS-PAGE) [Li 2009]; 230000 Da (determined by gel filtration, consistent with an alpha2beta2gamma2 subunit structure) [Li 2009]
pH optimum in Thauera aromatica: 8 [Leuthner 1998]; 7.5 (assay at) [Kuemmel 2013]
Temperature optimum in Thauera aromatica: 30 °C (assay at) [Kuemmel 2013]
Oxidation stability in Thauera aromatica: rapidly inactivated by oxygen with a half-life of 20-30 s upon exposure to air [Leuthner 1998]; extremely oxygen sensitive [Bhandare 2006, Li 2006, Winderl 2007]
Crystal structure in Thauera aromatica: purified recombinant trimeric enzyme BSS in complex with fumarate and toluene or recombinant dimeric BSSalphagamma enzyme form in complex with fumarate, sitting drop vapor diffusion method, mixing of 8 mg/ml trimeric enzyme in 50 mM Tris, pH 7.6, 15% v/v glycerol, and 200 mM NaCl, in a 2:1 ratio with well solution containing 25% w/v PEG 3350, 100 mM Tris, pH 8.5, 60 mM KCl, and 5 mM fumarate, 0.001-0.002 ml of toluene is added to the bottom of the well and allowed to diffuse slowly into the protein drop, 3 weeks at room temperature. Mixing of 15 mg/ml dimeric enzyme in 20 mM HEPES, pH 7.6, 100 mM NaCl, and 5 mM fumarate, in a 1:1 ratio with well solution containing 20% w/v PEG 400, 50 mM Bis-Tris, pH 6.5, and 25 mM Tris, pH 8.0, several days at room temperature, soaking of crystals in mother liquor with ligands at 50 mM, X-ray diffraction structure determination and analysis at 3.3 A and 2.0 A resolution, respectively, modelling [Funk 2015]
Cloning in Thauera aromatica: expressed in Escherichia coli [Leuthner 1998]; expression in Escherichia coli BL21DE3 cells, the vectors pET-28b, pACYC-Duet, pET-Duet and pRSF-Duet are used [Li 2009]; gene bssA, phylogenetic analysis [Kuemmel 2013]; recombinant enzyme expression in Escherichia coli strain BL21(DE3) [Funk 2015, Funk 2014]; gene order of all known bss operons is bssDCAB, starting with the gene for the activating enzyme and followed by those for the gamma-, alpha- and beta-subunits, phylogenetic analysis [Heider 2016]
Purification in Thauera aromatica: DEAE-Sepharose, hydroxyapatite, anion exchange chromatography, enzyme severely inactivated during purification [Leuthner 1998]; loss of activity during purification due to high oxygen sensitivity [Li 2006]; using a Ni-NTA-agarose column [Li 2009]; recombinant enzyme from Escherichia coli strain BL21(DE3) [Funk 2015, Funk 2014]
Renaturation in Thauera aromatica: the alpha subunit is purified and refolded from inclusion bodies [Li 2009]
Application in Thauera aromatica: target for the detection of toluene degrading organisms in environmental samples [Winderl 2007]; environmental protection (toluene is a widespread contaminant and can be degraded under anoxic conditions, catalyzed by benzylsuccinate synthase) [Vogt 2008]; environmental protection (enzyme BSS and the growing number of additional fumarate-adding enzymes have become model cases for environmental processes in contaminated soils and deep anoxic subsediment habitats, and their isotopic preferences and conserved sequences serving as templates for molecular probes are employed as tools for monitoring these processes in situ) [Szaleniec 2016]
Names used in Thauera aromatica: (R)-benzylsuccinate synthase [Verfürth 2004]; BSS [Qiao 2005, Li 2009, Szaleniec 2016, Funk 2015, Heider 2016, Funk 2014]; benzylsuccinate synthase [Li 2009, Vogt 2008]; BSSA [Kuemmel 2013, Szaleniec 2016]

Protein in Azoarcus sp.: studied in [Krieger 2001, Beller 1999, Beller 1998, Verfürth 2004, Winderl 2007]; and strain EbN1 [Vogt 2008]; GPA27_04610 (Q8VPT7) (gene bssA) [Kuemmel 2013]
Reaction and mechanism in Azoarcus sp.: benzylsuccinate = toluene + fumarate (stereospecific radical addition of toluene to fumarate, enzyme carries a stable organic free radical, most probably located on glycine residue 828) [Krieger 2001]
Natural substrates and products in Azoarcus sp.: toluene + fumarate -> benzylsuccinate [Krieger 2001, Beller 1999, Beller 1998, Vogt 2008]; toluene + fumarate -> benzylsuccinate (first step in the anaerobic degradation pathway of toluene) [Winderl 2007]; benzylsuccinate -> toluene + fumarate [Kuemmel 2013]
Substrates and products in Azoarcus sp.: 2-fluorotoluene + fumarate -> (2-fluorobenzyl)succinate [Beller 1999]; 3-fluorotoluene + fumarate -> (3-fluorobenzyl)succinate [Beller 1999]; 4-fluorotoluene + fumarate -> (4-fluorobenzyl)succinate [Beller 1999]; benzaldehyde + fumarate -> benzoylsuccinate [Beller 1999]; m-xylene-d6 + fumarate -> (3-methylbenzyl)succinate-d6 [Beller 1999]; o-xylene-d10 + fumarate -> (2-methylbenzyl)succinate-d10 [Beller 1999]; p-xylene-d10 + fumarate -> (4-methylbenzyl)succinate-d10 [Beller 1999]; toluene + maleate -> benzylsuccinate [Beller 1999]; m-cresol + fumarate -> (3-hydroxybenzyl)succinic acid [Verfürth 2004]; m-xylene + fumarate -> (3-methylbenzyl)succinic acid [Verfürth 2004]; o-cresol + fumarate -> (2-hydroxybenzyl)succinic acid [Verfürth 2004]; o-xylene + fumarate -> (2-methylbenzyl)succinic acid [Verfürth 2004]; p-cresol + fumarate -> (4-hydroxybenzyl)succinic acid [Verfürth 2004]; p-xylene + fumarate -> (4-methylbenzyl)succinic acid [Verfürth 2004]; toluene + fumarate -> benzylsuccinate [Verfürth 2004]
Specific activity in Azoarcus sp.: 0.003 µmol/min/mg [Beller 1999]; 0.017 µmol/min/mg (cell extract, pH 7.5, 30°C) [Kuemmel 2013]
Subunits in Azoarcus sp.: tetramer (alpha, alpha', beta, gamma, 1 * 97000 + 1 * 97000 + 1 * 14500 + 1 * 6500, SDS-PAGE) [Beller 1999]
Molecular weight in Azoarcus sp.: 6500 Da (alpha, alpha, beta, gamma, 1 * 97000 + 1 * 97000 + 1 * 14500 + 1 * 6500, SDS-PAGE) [Beller 1999]; 14500 Da (alpha, alpha, beta, gamma, 1 * 97000 + 1 * 97000 + 1 * 14500 + 1 * 6500, SDS-PAGE) [Beller 1999]; 97000 Da (alpha, alpha, beta, gamma, 1 * 97000 + 1 * 97000 + 1 * 14500 + 1 * 6500, SDS-PAGE) [Beller 1999]; 260000 Da (gel filtration) [Beller 1999]
pH optimum in Azoarcus sp.: 7.5 (assay at) [Kuemmel 2013]
Temperature optimum in Azoarcus sp.: 30 °C (assay at) [Kuemmel 2013]
Oxidation stability in Azoarcus sp.: extremely oxygen sensitive [Winderl 2007]
Cloning in Azoarcus sp.: gene bssA, phylogenetic analysis [Kuemmel 2013]
Purification in Azoarcus sp.: hydroxyapatite, gel filtration, 95% loss of specific activity after gel filtration [Beller 1999]
Application in Azoarcus sp.: target for the detection of toluene degrading organisms in environmental samples [Winderl 2007]; environmental protection (toluene is a widespread contaminant and can be degraded under anoxic conditions, catalyzed by benzylsuccinate synthase) [Vogt 2008]
Names used in Azoarcus sp.: (R)-benzylsuccinate synthase [Verfürth 2004]; benzylsuccinate synthase [Vogt 2008]; BSSA [Kuemmel 2013]

Protein in Desulfosarcina cetonica: studied in [Winderl 2007, Vogt 2008, Heider 2016]; A2TBP7 (gene bssA) [Kuemmel 2013]
Reaction and mechanism in Desulfosarcina cetonica: benzylsuccinate = toluene + fumarate (DFT model of the reaction mechanism of BSS, mechanistic modeling) [Heider 2016]
Natural substrates and products in Desulfosarcina cetonica: toluene + fumarate -> benzylsuccinate (first step in the anaerobic degradation pathway of toluene) [Winderl 2007]; toluene + fumarate -> benzylsuccinate [Vogt 2008, Heider 2016]; benzylsuccinate -> toluene + fumarate [Kuemmel 2013]
Specific activity in Desulfosarcina cetonica: 0.004 µmol/min/mg (cell extract, pH 7.5, 30°C) [Kuemmel 2013]
Function in Desulfosarcina cetonica: evolution (enzyme BSS is a member of the glycyl radical enzyme (GRE) family. Structure and function of benzylsuccinate synthase and related fumarate-adding glycyl radical enzymes, phylogenetic analysis, overview) [Heider 2016]; enzyme structure and structure-based mechanistic models, overview. The QM cluster model contains whole or fragmented side chains of nine active site amino acids surrounding the bound substrates, Glu189, Tyr197, Ser199, Ile384, Leu391, Leu492, Cys493, Arg508, and Val709 [Heider 2016]
Subunits in Desulfosarcina cetonica: the enzyme has a trimeric structure of alpha-, beta- and gamma subunits. Structure comparisons of BSS enzymes and BSS-like fumarate-adding enzymes (FAEs) [Heider 2016]
pH optimum in Desulfosarcina cetonica: 7.5 (assay at) [Kuemmel 2013]
Temperature optimum in Desulfosarcina cetonica: 30 °C (assay at) [Kuemmel 2013]
Oxidation stability in Desulfosarcina cetonica: extremely oxygen sensitive [Winderl 2007]
Cloning in Desulfosarcina cetonica: gene bssA, phylogenetic analysis [Kuemmel 2013]; gene order of all known bss operons is bssDCAB, starting with the gene for the activating enzyme and followed by those for the gamma-, alpha- and beta-subunits, phylogenetic analysis [Heider 2016]
Application in Desulfosarcina cetonica: target for the detection of toluene degrading organisms in environmental samples [Winderl 2007]; environmental protection (toluene is a widespread contaminant and can be degraded under anoxic conditions, catalyzed by benzylsuccinate synthase) [Vogt 2008]
Names used in Desulfosarcina cetonica: benzylsuccinate synthase [Vogt 2008]; BSSA [Kuemmel 2013]; BSS [Heider 2016]

Protein in Thauera sp. DNT-1: Q8L1A3 (BssA; gene bssA) [Bharadwaj 2013]
Reaction and mechanism in Thauera sp. DNT-1: benzylsuccinate = toluene + fumarate (substrate binding stabilizing the active site and reaction mechanism via glycyl radical, detailed overview. Syn addition of toluene to fumaric acid and facilitation of a mechanism that retains the hydrogen abstracted from the methyl group of toluene within the succinyl moiety. The stability of substrates at the active site and the occurrence of feasible radical transfer distances between the thiyl radical, substrates, and the active site glycine indicate a substrate-assisted radical transfer pathway governing fumarate addition) [Bharadwaj 2013]
Natural substrates and products in Thauera sp. DNT-1: benzylsuccinate -> toluene + fumarate [Bharadwaj 2013]
Substrates and products in Thauera sp. DNT-1: benzylsuccinate -> toluene + fumarate (enzyme-substrate interactions at the active site by molecular dynamics simulations, overview; product: involvement of Phe384, Leu390, Leu491, Tyr829, and Val708 in stabilizing toluene binding and Ser827, Glu509, and Gln706 in stabilizing fumaric acid binding) [Bharadwaj 2013]
Inhibitors (-) in Thauera sp. DNT-1: O2 [Bharadwaj 2013]
Function in Thauera sp. DNT-1: evolution (the enzyme belongs to the glycyl radical enzyme family) [Bharadwaj 2013]; the catalytic subunit has the putative radical sites located on Cys492 and Gly828, induced-fit product docking approach and substrate-bound molecular dynamics simulations based on the refined active site topology, three-dimensional structure homology modeling, overview [Bharadwaj 2013]
Variants in Thauera sp. DNT-1: E509A (site-directed mutagenesis, the mutation affects binding of fumarate) [Bharadwaj 2013]; F384A (site-directed mutagenesis, the mutation affects binding of toluene) [Bharadwaj 2013]; L390A (site-directed mutagenesis, the mutation affects binding of toluene) [Bharadwaj 2013]; L491A (site-directed mutagenesis, the mutation affects binding of toluene) [Bharadwaj 2013]; Q706A (site-directed mutagenesis, the mutation affects binding of fumarate) [Bharadwaj 2013]; S827A (site-directed mutagenesis, the mutation affects binding of fumarate) [Bharadwaj 2013]; V708A (site-directed mutagenesis, the mutation affects binding of toluene) [Bharadwaj 2013]; Y829A (site-directed mutagenesis, the mutation affects binding of toluene) [Bharadwaj 2013]
Names used in Thauera sp. DNT-1: benzylsuccinate synthase [Bharadwaj 2013]; BSS [Bharadwaj 2013]; BSSA [Bharadwaj 2013]

Protein in Azoarcus sp. T: studied in [Krieger 2001, Verfürth 2004, Winderl 2007]; and strain EbN1 [Vogt 2008]; GPA27_04610 (Q8VPT7) (gene bssA) [Kuemmel 2013]
Natural substrates and products in Azoarcus sp. T: toluene + fumarate -> benzylsuccinate [Krieger 2001, Vogt 2008]; toluene + fumarate -> benzylsuccinate (first step in the anaerobic degradation pathway of toluene) [Winderl 2007]; benzylsuccinate -> toluene + fumarate [Kuemmel 2013]
Substrates and products in Azoarcus sp. T: m-cresol + fumarate -> (3-hydroxybenzyl)succinic acid [Verfürth 2004]; m-xylene + fumarate -> (3-methylbenzyl)succinic acid [Verfürth 2004]; o-cresol + fumarate -> (2-hydroxybenzyl)succinic acid [Verfürth 2004]; o-xylene + fumarate -> (2-methylbenzyl)succinic acid [Verfürth 2004]; toluene + fumarate -> benzylsuccinate [Verfürth 2004]

Protein in Thauera aromatica K172: studied in [Verfürth 2004, Winderl 2007]; bssA (O87943) (gene bssA) [Kuemmel 2013]; bssA (O87943), bssB (O87944), bssC (O87942) (alpha-, beta-, and gamma-subunit) [Heider 2016]
Natural substrates and products in Thauera aromatica K172: toluene + fumarate -> benzylsuccinate (first step in the anaerobic degradation pathway of toluene) [Winderl 2007]; benzylsuccinate -> toluene + fumarate [Kuemmel 2013]; toluene + fumarate -> benzylsuccinate [Heider 2016]
Substrates and products in Thauera aromatica K172: m-cresol + fumarate -> (3-hydroxybenzyl)succinic acid [Verfürth 2004]; m-xylene + fumarate -> (3-methylbenzyl)succinic acid [Verfürth 2004]; o-cresol + fumarate -> (2-hydroxybenzyl)succinic acid [Verfürth 2004]; o-xylene + fumarate -> (2-methylbenzyl)succinic acid [Verfürth 2004]; toluene + fumarate -> benzylsuccinate [Verfürth 2004]

References:
[Krieger 2001] Krieger, C.J.; Rosebooms, W.; Albrachts, P.J.; Spormann, A.M. A stable organic free radical in anaerobic benzylsuccinate synthase of Azoarcus sp. strain T (2001), J. Biol. Chem., 276, 12924-12927.
[Beller 1999] Beller, H.R.; Spormann, A.M. Substrate range of benzylsuccinate synthase from Azoarcus sp. strain T (1999), FEMS Microbiol. Lett., 178, 147-153.
[Leutwein 1999] Leutwein, C.; Heider, J. Anaerobic toluene-catabolic pathway in denitrifying Thauera aromatica: activation and beta-oxidation of the first intermediate, (R)-(+)-benzylsuccinate (1999), Microbiology, 145, 3265-3271.
[Beller 1998] Beller, H.R.; Spormann, A.M. Analysis of the novel benzylsuccinate synthase reaction for anaerobic toluene activation based on structural studies of the product (1998), J. Bacteriol., 180, 5454-5457.
[Leuthner 1998] Leuthner, B.; Leutwein, C.; Schultz,H.; Hörth, P.; Haehnel, W.; Schiltz, E.; Schägger, H.; Heider, J. Biochemical and genetic characterization of benzylsuccinate synthase from Thauera aromatica: a new glycyl radical enzyme catalaysing the first step in anaerobic toluene metabolism (1998), Mol. Microbiol., 28, 615-628.
[Verfürth 2004] Verfürth, K.; Pierik, A.J.; Leutwein, C.; Zorn, S.; Heider, J. Substrate specificities and electron paramagnetic resonance properties of benzylsuccinate synthases in anaerobic toluene and m-xylene metabolism (2004), Arch. Microbiol., 181, 155-162.
[Qiao 2005] Qiao, C.; Marsh, E.N.G. Mechanism of benzylsuccinate synthase: Stereochemistry of toluene addition to fumarate and maleate (2005), J. Am. Chem. Soc., 127, 8608-8609.
[Bhandare 2006] Bhandare, R.; Calabro, M.; Coschigano, P.W. Site-directed mutagenesis of the Thauera aromatica strain T1 tutE tutFDGH gene cluster (2006), Biochem. Biophys. Res. Commun., 346, 992-998.
[Li 2006] Li, L.; Marsh, E.N. Deuterium isotope effects in the unusual addition of toluene to fumarate catalyzed by benzylsuccinate synthase (2006), Biochemistry, 45, 13932-13938.
[Winderl 2007] Winderl, C.; Schaefer, S.; Lueders, T. Detection of anaerobic toluene and hydrocarbon degraders in contaminated aquifers using benzylsuccinate synthase (bssA) genes as a functional marker (2007), Environ. Microbiol., 9, 1035-1046.
[Li 2009] Li, L.; Patterson, D.P.; Fox, C.C.; Lin, B.; Coschigano, P.W.; Marsh, E.N. Subunit structure of benzylsuccinate synthase (dagger) (2009), Biochemistry, 48, 1284-1292.
[Vogt 2008] Vogt, C.; Cyrus, E.; Herklotz, I.; Schlosser, D.; Bahr, A.; Herrmann, S.; Richnow, H.H.; Fischer, A. Evaluation of toluene degradation pathways by two-dimensional stable isotope fractionation (2008), Environ. Sci. Technol., 42, 7793-7800.
[Bharadwaj 2013] Bharadwaj, V.S.; Dean, A.M.; Maupin, C.M. Insights into the glycyl radical enzyme active site of benzylsuccinate synthase: a computational study (2013), J. Am. Chem. Soc., 135, 12279-12288.
[Kuemmel 2013] Kuemmel, S.; Kuntze, K.; Vogt, C.; Boll, M.; Heider, J.; Richnow, H.H. Evidence for benzylsuccinate synthase subtypes obtained by using stable isotope tools (2013), J. Bacteriol., 195, 4660-4667.
[Szaleniec 2016] Szaleniec, M.; Heider, J. Modeling of the reaction mechanism of enzymatic radical C-C coupling by benzylsuccinate synthase (2016), Int. J. Mol. Sci., 17, 514 .
[Funk 2015] Funk, M.A.; Marsh, E.N.; Drennan, C.L. Substrate-bound structures of benzylsuccinate synthase reveal how toluene is activated in anaerobic hydrocarbon degradation (2015), J. Biol. Chem., 290, 22398-22408 .
[Heider 2016] Heider, J.; Szaleniec, M.; Martins, B.M.; Seyhan, D.; Buckel, W.; Golding, B.T. Structure and function of benzylsuccinate synthase and related fumarate-adding glycyl radical enzymes (2016), J. Mol. Microbiol. Biotechnol., 26, 29-44 .
[Funk 2014] Funk, M.A.; Judd, E.T.; Marsh, E.N.; Elliott, S.J.; Drennan, C.L. Structures of benzylsuccinate synthase elucidate roles of accessory subunits in glycyl radical enzyme activation and activity (2014), Proc. Natl. Acad. Sci. USA, 111, 10161-10166 .